# TNF receptor-associated protein 1
KEGG ortholog K09488
Symbol: TRAP1, HSP75

[Pathways]
- Parkinson disease (map05012)
- Pathways of neurodegeneration - multiple diseases (map05022)

[Functional classification]
- KEGG Orthology (KO) > Brite Hierarchies > Protein families: genetic information processing > Chaperones and folding catalysts
- Chaperones and folding catalysts > Heat shock proteins > HSP90

[Genes in model organisms]
- Homo sapiens (human): TRAP1
- Mus musculus (house mouse): Trap1
- Drosophila melanogaster (fruit fly): Trap1
- Caenorhabditis elegans (nematode): hsp-75
- Rattus norvegicus (rat): Trap1
- Danio rerio (zebrafish): trap1

[References]
- Morita T et al. Unique behavior of a dictyostelium homologue of TRAP-1, coupling with differentiation of D. discoideum cells. Exp Cell Res 280:45-54 (2002) PMID:12372338
- Simmons AD et al. A direct interaction between EXT proteins and glycosyltransferases is defective in hereditary multiple exostoses. Hum Mol Genet 8:2155-64 (1999) PMID:10545594
